# DDX17 protein (gene DDX17, UniProt A7E307, BMDBP01733)

Organism: Bos taurus
Type: enzyme
General function: Replication, recombination and repair

## Associated metabolites
trans-Aconitic acid